Organism: Homo sapiens

Regulation collected from pathway and interaction resources:
1. PRKACA (cAMP-dependent protein kinase catalytic subunit alpha) activates [this gene product] [HPRD, HPRD-phos, KEGG, PhosphoPoint, PhosphoSite, SIGNOR, iPTMnet, phosphoELM; PMID 12538592, 10601308, 11018028, 15853814]
2. CALM1 (Calmodulin-1) activates [this gene product] [CA1, Cui2007, Wang; PMID 7637786, 8756648]
3. CALM2 (Calmodulin-2) activates [this gene product] [CA1, Cui2007, Wang; PMID 7637786, 8756648]
4. CALM3 (Calmodulin-3) activates [this gene product] [CA1, Cui2007, Wang; PMID 7637786, 8756648]
5. CAMK2A (Calcium/calmodulin-dependent protein kinase type II subunit alpha) activates [this gene product] [CA1, Cui2007, Wang; PMID 9281359]
6. CHEK2 (Serine/threonine-protein kinase Chk2) inhibits [this gene product] [SIGNOR, Wang, iPTMnet; PMID 17110335]
7. MAPK8IP1 (C-Jun-amino-terminal kinase-interacting protein 1) activates [this gene product] [CA1, Cui2007, Wang; PMID 12024021]
8. NGF (Beta-nerve growth factor) activates [this gene product] [REACH, Wang; PMID 30582008]
9. NTRK1 (High affinity nerve growth factor receptor) activates [this gene product] [HPRD, Wang; PMID 15513915]
10. TNK2 (Activated CDC42 kinase 1) acts on [this gene product] [HPRD, PhosphoPoint; PMID 10882715]
11. Signalling regulators without a cited paper, each activates [this gene product]: CALML6, GNB5 [KEGG]; CCNB1, CDK1, CDK2, PI4KA, PIN1 [Wang]; PTK2 [KEGG, Wang]
12. Signalling regulators without a cited paper, each inhibits [this gene product]: CHEK1, PLK3 [Wang]
13. AR (Androgen receptor) regulates transcription of [this gene product] [HTRIdb; PMID 20610535]
14. CTNNB1 (Catenin beta-1) induces transcription of [this gene product] [TFactS; PMID 16132617]
15. FOSB+JUN complex induces transcription of [this gene product] [ExTRI, NTNU.Curated; PMID 15798216]
16. FOSB+JUNB complex induces transcription of [this gene product] [ExTRI, NTNU.Curated; PMID 15798216]
17. FOSB+JUND complex induces transcription of [this gene product] [ExTRI, NTNU.Curated; PMID 15798216]
18. FOSL1+JUN complex induces transcription of [this gene product] [ExTRI, NTNU.Curated; PMID 15798216]
19. FOSL1+JUNB complex induces transcription of [this gene product] [ExTRI, NTNU.Curated; PMID 15798216]
20. FOSL1+JUND complex induces transcription of [this gene product] [ExTRI, NTNU.Curated; PMID 15798216]
21. FOSL2+JUN complex induces transcription of [this gene product] [ExTRI, NTNU.Curated; PMID 15798216]
22. FOSL2+JUNB complex induces transcription of [this gene product] [ExTRI, NTNU.Curated; PMID 15798216]
23. FOSL2+JUND complex induces transcription of [this gene product] [ExTRI, NTNU.Curated; PMID 15798216]
24. FOS+JUN complex induces transcription of [this gene product] [ExTRI, NTNU.Curated; PMID 15798216]
25. FOS+JUNB complex induces transcription of [this gene product] [ExTRI, NTNU.Curated; PMID 15798216]
26. FOS+JUND complex induces transcription of [this gene product] [ExTRI, NTNU.Curated; PMID 15798216]
27. JUN complex induces transcription of [this gene product] [ExTRI, NTNU.Curated; PMID 15798216]
28. JUN (Transcription factor Jun) induces transcription of [this gene product] [ExTRI, NTNU.Curated; PMID 15798216]
29. JUNB complex induces transcription of [this gene product] [ExTRI, NTNU.Curated; PMID 15798216]
30. JUNB+JUND complex induces transcription of [this gene product] [ExTRI, NTNU.Curated; PMID 15798216]
31. JUND complex induces transcription of [this gene product] [ExTRI, NTNU.Curated; PMID 15798216]
32. JUN+JUNB complex induces transcription of [this gene product] [ExTRI, NTNU.Curated; PMID 15798216]
33. JUN+JUND complex induces transcription of [this gene product] [ExTRI, NTNU.Curated; PMID 15798216]
34. PRDM14 (PR domain zinc finger protein 14) regulates transcription of [this gene product] [PAZAR, ReMap, DoRothEA confidence B; PMID 20953172]
35. hsa-miR-483-3p targets the mRNA of [this gene product] [miRTarBase; PMID 23429262]
36. Phosphorylation at Ser143 by PRKACA [HPRD, KEA; PMID 12538592, 15853814]
37. Phosphorylation at Ser287 by CHEK2 [SIGNOR; PMID 17110335]
38. Phosphorylation at Ser927 by PRKACA [HPRD, KEA, PhosphoSite, SIGNOR, phosphoELM; PMID 12538592, 15853814, 10601308]
39. Binding partners, no direction known: CACNG3 [KEGG, Wang]; GRB2 [Cui2007, Wang]; GRIN2A [CA1, Cui2007, Wang; PMID 14622581]

Intercellular roles and location: intracellular
NetPath pathways: Brain-derived neurotrophic factor (BDNF)

Target: RASGRF1
Identifier: Q13972
Protein name: Ras-specific guanine nucleotide-releasing factor 1